Reaction: polynucleotide + 2 H(+) + phosphate = 5'-phosphopolynucleotide + H2O
Mass and charge balanced.

The same reaction in each source database:
- KEGG: 5'-Phosphopolynucleotide + H2O <=> Polynucleotide + Orthophosphate
- ModelSEED: H2O + 5'-Phosphopolynucleotide = Phosphate + Polynucleotide

Names: 5'-phosphopolynucleotide 5'-phosphohydrolase; 5'-Phosphopolynucleotide 5'-phosphohydrolase; R02249; polynucleotide 5'-phosphatase
EC numbers: 3.1.3.33 (polynucleotide 5'-phosphatase)
Source identifiers: KEGG R02249, ModelSEED rxn06143
MetaNetX MNXR107406
